Organism: Escherichia coli K-12 MG1655
Source: RegulonDB 14.5
Location: 925884-926443, reverse strand
Promoter sequences: the transcription start is the capital letter

Genes in order:
1. infA (b0884): translation initiation factor IF-1
2. serW (b0883): tRNA-Ser(GGA)

Transcription units:
- infA, from promoter infAp2 (sigma70), start -36 from infA, sequence tttgttgcgatttagcgcgcaaatctttacttatttacagaacttcggcattatcttgccGgttcaaattacggtagtgat; ends at a mapped terminator. Weak evidence, PMID 1909328.
- infA, from promoter infAp1 (sigma70), start -242 from infA, sequence ttttcaccacaagaatgaatgttttcggcacatttctccccagagtgttataattgcggtCgcagagttggttacgctcat; ends at a mapped terminator. Weak evidence, PMID 1909328.
- serW, from promoter serWp1 (sigma70), start -72 from serW, sequence agatatactgcacaacttgtttacagtatgagcaaacaataattatcattaaaattcttcTtgaccgttttactccaactc; ends at a mapped terminator. Strong evidence, PMID 7518257.
- infA, serW; repressed by ppGpp. Strong evidence, PMID 7518257.
- serW, from promoter serWp2 (sigma70), start -35 from serW, sequence aataattatcattaaaattcttcttgaccgttttactccaactccctatagtagcgccccGttgccacccatgaggtttgg; repressed by ppGpp; ends at a mapped terminator. Strong evidence, PMID 7518257.

Operon: infA-serW
